Methane metabolism

Functional roles, each with the reactions it catalyses.

Methanol dehydrogenase large subunit protein (EC 1.1.99.8)
  Pyrroloquinoline-quinone + Methanol <=> Formaldehyde + PQQH2 (rxn00847)

Class: Experimental Subsystems > Proposed Subsystem